Compound: D-Lombricine
KEGG compound C01726

[Properties]
  Formula: C6H15N4O6P
  Exact mass: 270.0729
  Mol weight: 270.18

[Reactions]
  D-Serine + Amino acid(Arg-) <=> D-Lombricine + Ornithine (R02854)
  ATP + D-Lombricine <=> ADP + N-Phospho-D-lombricine (R03691, EC 2.7.3.5)

[Pathways]
  D-Amino acid metabolism (map00470)
  Metabolic pathways (map01100)

[Cross-references]
  PubChem: 4863
  NIKKAJI: J2.733.996D
